Reaction: 5'-ribonucleotide phosphohydrolase
KEGG reaction R07297

## Equation
5'-Ribonucleotide + H2O <=> Ribonucleoside + Orthophosphate

## Compounds
* H2O (C00001, H2O)
* Orthophosphate (C00009, H3PO4)
* Ribonucleoside (C00911, C5H9O4R)
* 5'-Ribonucleotide (C02520, C5H10O7PR)

## Substrate-product pairs
* Ribonucleoside / 5'-Ribonucleotide (RC00017)

## Enzymes
* 5'-nucleotidase (EC 3.1.3.5)
* Deleted entry (EC 3.1.3.31)

## Cross-references
* RHEA: 12487
